Candidate Homo sapiens genes, from OCR of the figure and alias matching: TLR4, MTOR, GAS6, ELK1, ZC3H4, FAS

Caption: Influence of autophagy on the progression of pneumoconiosis. PI3K/Akt/mTOR signaling pathway and AMPK-mTOR signaling pathway are involved in the silica-induced autophagy. The activation of Gas6/Mer would also promote autophagy. ZC3H4 is involved in autophagy by ER stress, which is promoted by ELK-1. The increase of monocyte chemoattractant protein-induced protein 1 could promote autophagy. FAS- caspase-8 inhibits autophagy through TNF-α-TNFR signal pathway. Environmental factors, including lipopolysaccharide (LPS), nicotine etc., also exert influence on autophagy
Paper: A comprehensive retrospect on the current perspectives and future prospects of pneumoconiosis. Xiaomin Hou, et al. Front Public Health. 2024;12(NA). PMC11757636, F3
Pathway figure: Influence of autophagy on the progression of pneumoconiosis
